Regulon: oxyR regulon
Species: Pseudomonas aeruginosa PAO1
Database: Abasy Atlas
Regulator gene: PA5344, transcriptional regulator

Targets (1):
- pvdS (PA2426), extracytoplasmic-function sigma-70 factor: strong evidence
